One subsystem of iAM_Pk459, a genome-scale metabolic model of Plasmodium knowlesi strain H: 31 reactions and 8 genes.
The model file names no subsystems; reactions are grouped by the subsystem or pathway that their identifiers have in BiGG, VMH, KEGG or MetaCyc, so a group may be only a fragment of its pathway.

1. Enoyl-[acyl-carrier-protein] reductase (NADH) (n-C4:0), EC 2.3.1.-
   But-2-enoyl-[acyl-carrier protein] + H+ + NADH → Butyryl-ACP (n-C4:0ACP) + NAD+  (chloroplast)
   Genes: PKNH_1134900

2. 3-oxoacyl-[acyl-carrier-protein] synthase (n-C6:0), EC 2.3.1.86
   Butyryl-ACP (n-C4:0ACP) + H+ + Malonyl-[acyl-carrier protein] → 3-Oxohexanoyl-[acyl-carrier protein] + Acyl carrier protein + CO2  (chloroplast)
   Genes: PKNH_1123500

3. 3-oxoacyl-[acyl-carrier-protein] reductase (n-C6:0), EC 2.3.1.86, 2.3.1.-, 2.3.1.85, 1.1.1.100
   3-Oxohexanoyl-[acyl-carrier protein] + H+ + NADPH ⇌ (R)-3-Hydroxyhexanoyl-[acyl-carrier protein] + NADP+  (chloroplast)
   Genes: PKNH_0720900

4. 3-hydroxyacyl-[acyl-carrier-protein] dehydratase (n-C6:0), EC 2.3.1.85, 4.2.1.58, 2.3.1.86, 4.2.1.59, 2.3.1.-
   (R)-3-Hydroxyhexanoyl-[acyl-carrier protein] → H2O + Trans-Hex-2-enoyl-[acyl-carrier protein]  (chloroplast)
   Genes: PKNH_1205800

5. Enoyl-[acyl-carrier-protein] reductase (NADH) (n-C6:0), EC 2.3.1.-
   H+ + NADH + Trans-Hex-2-enoyl-[acyl-carrier protein] → Hexanoyl-ACP (n-C6:0ACP) + NAD+  (chloroplast)
   Genes: PKNH_1134900

6. 3-oxoacyl-[acyl-carrier-protein] synthase (n-C8:0), EC 2.3.1.86
   H+ + Hexanoyl-ACP (n-C6:0ACP) + Malonyl-[acyl-carrier protein] → 3-Oxooctanoyl-[acyl-carrier protein] + Acyl carrier protein + CO2  (chloroplast)
   Genes: PKNH_1123500

7. 3-oxoacyl-[acyl-carrier-protein] reductase (n-C8:0), EC 2.3.1.86, 2.3.1.-, 2.3.1.85, 1.1.1.100
   3-Oxooctanoyl-[acyl-carrier protein] + H+ + NADPH ⇌ (R)-3-Hydroxyoctanoyl-[acyl-carrier protein] + NADP+  (chloroplast)
   Genes: PKNH_0720900

8. 3-hydroxyacyl-[acyl-carrier-protein] dehydratase (n-C8:0), EC 2.3.1.85, 4.2.1.58, 2.3.1.86, 4.2.1.61, 4.2.1.59, 2.3.1.-
   (R)-3-Hydroxyoctanoyl-[acyl-carrier protein] → H2O + Trans-Oct-2-enoyl-[acyl-carrier protein]  (chloroplast)
   Genes: PKNH_1205800

9. Enoyl-[acyl-carrier-protein] reductase (NADH) (n-C8:0), EC 2.3.1.-
   H+ + NADH + Trans-Oct-2-enoyl-[acyl-carrier protein] → NAD+ + Octanoyl-ACP (n-C8:0ACP)  (chloroplast)
   Genes: PKNH_1134900

10. 3-oxoacyl-[acyl-carrier-protein] synthase (n-C10:0), EC 2.3.1.86
   H+ + Malonyl-[acyl-carrier protein] + Octanoyl-ACP (n-C8:0ACP) → 3-Oxodecanoyl-[acyl-carrier protein] + Acyl carrier protein + CO2  (chloroplast)
   Genes: PKNH_1123500

11. 3-oxoacyl-[acyl-carrier-protein] reductase (n-C10:0), EC 2.3.1.86, 2.3.1.-, 2.3.1.85, 1.1.1.100
   3-Oxodecanoyl-[acyl-carrier protein] + H+ + NADPH ⇌ (R)-3-Hydroxydecanoyl-[acyl-carrier protein] + NADP+  (chloroplast)
   Genes: PKNH_0720900

12. 3-hydroxyacyl-[acyl-carrier-protein] dehydratase (n-C10:0), EC 2.3.1.85, 4.2.1.58, 4.2.1.60, 2.3.1.86, 4.2.1.61, 4.2.1.59, 2.3.1.-
   (R)-3-Hydroxydecanoyl-[acyl-carrier protein] → H2O + Trans-Dec-2-enoyl-[acyl-carrier protein]  (chloroplast)
   Genes: PKNH_1205800

13. Enoyl-[acyl-carrier-protein] reductase (NADH) (n-C10:0), EC 2.3.1.-
   H+ + NADH + Trans-Dec-2-enoyl-[acyl-carrier protein] → Decanoyl-ACP (n-C10:0ACP) + NAD+  (chloroplast)
   Genes: PKNH_1134900

14. 3-oxoacyl-[acyl-carrier-protein] synthase (n-C12:0), EC 2.3.1.86
   Decanoyl-ACP (n-C10:0ACP) + H+ + Malonyl-[acyl-carrier protein] → 3-Oxododecanoyl-[acyl-carrier protein] + Acyl carrier protein + CO2  (chloroplast)
   Genes: PKNH_1123500

15. 3-oxoacyl-[acyl-carrier-protein] reductase (n-C12:0), EC 2.3.1.86, 2.3.1.-, 2.3.1.85, 1.1.1.100
   3-Oxododecanoyl-[acyl-carrier protein] + H+ + NADPH ⇌ (R)-3-Hydroxydodecanoyl-[acyl-carrier protein] + NADP+  (chloroplast)
   Genes: PKNH_0720900

16. 3-hydroxyacyl-[acyl-carrier-protein] dehydratase (n-C12:0), EC 2.3.1.85, 4.2.1.58, 4.2.1.60, 2.3.1.86, 4.2.1.61, 4.2.1.59, 2.3.1.-
   (R)-3-Hydroxydodecanoyl-[acyl-carrier protein] → H2O + Trans-Dodec-2-enoyl-[acyl-carrier protein]  (chloroplast)
   Genes: PKNH_1205800

17. Enoyl-[acyl-carrier-protein] reductase (NADH) (n-C12:0), EC 2.3.1.-
   H+ + NADH + Trans-Dodec-2-enoyl-[acyl-carrier protein] → Dodecanoyl-ACP (n-C12:0ACP) + NAD+  (chloroplast)
   Genes: PKNH_1134900

18. 3-oxoacyl-[acyl-carrier-protein] synthase (n-C14:0), EC 2.3.1.86
   Dodecanoyl-ACP (n-C12:0ACP) + H+ + Malonyl-[acyl-carrier protein] → 3-Oxotetradecanoyl-[acyl-carrier protein] + Acyl carrier protein + CO2  (chloroplast)
   Genes: PKNH_1123500

19. 3-oxoacyl-[acyl-carrier-protein] reductase (n-C14:0), EC 2.3.1.86, 2.3.1.-, 2.3.1.85, 1.1.1.100
   3-Oxotetradecanoyl-[acyl-carrier protein] + H+ + NADPH ⇌ (R)-3-Hydroxytetradecanoyl-[acyl-carrier protein] + NADP+  (chloroplast)
   Genes: PKNH_0720900

20. 3-hydroxyacyl-[acyl-carrier-protein] dehydratase (n-C14:0), EC 2.3.1.85, 2.3.1.86, 4.2.1.61, 4.2.1.59, 2.3.1.-
   (R)-3-Hydroxytetradecanoyl-[acyl-carrier protein] → H2O + Trans-Tetradec-2-enoyl-[acyl-carrier protein]  (chloroplast)
   Genes: PKNH_1205800

21. Enoyl-[acyl-carrier-protein] reductase (NADH) (n-C14:0), EC 2.3.1.-
   H+ + NADH + Trans-Tetradec-2-enoyl-[acyl-carrier protein] → Myristoyl-ACP (n-C14:0ACP) + NAD+  (chloroplast)
   Genes: PKNH_1134900

22. Fatty-acyl-ACP hydrolase (n-C14:0), EC 3.1.2.14
   H2O + Myristoyl-ACP (n-C14:0ACP) → Acyl carrier protein + H+ + Tetradecanoate (n-C14:0)  (chloroplast)

23. Malonyl-CoA:[acyl-carrier-protein] S-malonyltransferase, EC 2.3.1.85, 2.3.1.86, 2.3.1.0, 2.3.1.39, 2.3.1.-
   Acyl carrier protein + Malonyl CoA ⇌ CoA + Malonyl-[acyl-carrier protein]  (chloroplast)
   Genes: PKNH_1412700

24. 3-oxoacyl-[acyl-carrier-protein] synthase (n-C4 0)
   Acetyl-ACP + H+ + Malonyl-[acyl-carrier protein] → Acyl carrier protein + Acetoacetyl-ACP + CO2  (chloroplast)
   Genes: PKNH_1123500 or PKNH_0409900

25. Beta-ketoacyl-acyl-carrier-protein synthase III, EC 2.3.1.180, 2.3.1.85, 2.3.1.86, 2.3.1.179, 2.3.1.-, 2.3.1.38, 2.3.1.41
   Acyl carrier protein + Acetyl-CoA ⇌ Acetyl-ACP + CoA  (chloroplast)
   Genes: PKNH_0409900

26. 3-oxoacyl-[acyl-carrier-protein] synthase (n-C16:0), EC 2.3.1.86
   H+ + Malonyl-[acyl-carrier protein] + Myristoyl-ACP (n-C14:0ACP) → 3-Oxohexadecanoyl-[acyl-carrier protein] + Acyl carrier protein + CO2  (chloroplast)
   Genes: PKNH_1123500

27. 3-oxoacyl-[acyl-carrier-protein] reductase (n-C16:0), EC 2.3.1.86, 2.3.1.-, 2.3.1.85, 1.1.1.100
   3-Oxohexadecanoyl-[acyl-carrier protein] + H+ + NADPH ⇌ R-3-hydroxypalmitoyl-[acyl-carrier protein] + NADP+  (chloroplast)
   Genes: PKNH_0720900

28. 3-hydroxyacyl-[acyl-carrier-protein] dehydratase (n-C16:0), EC 2.3.1.85, 2.3.1.86, 4.2.1.61, 4.2.1.59, 2.3.1.-
   R-3-hydroxypalmitoyl-[acyl-carrier protein] → H2O + Trans-Hexadec-2-enoyl-[acyl-carrier protein]  (chloroplast)
   Genes: PKNH_1205800

29. Enoyl-[acyl-carrier-protein] reductase (NADH) (n-C16:0), EC 1.3.1.9
   H+ + NADH + Trans-Hexadec-2-enoyl-[acyl-carrier protein] → NAD+ + Palmitoyl-ACP (n-C16:0ACP)  (chloroplast)
   Genes: PKNH_1134900

30. Fatty-acyl-ACP hydrolase (n-C16:0), EC 3.1.2.14
   H2O + Palmitoyl-ACP (n-C16:0ACP) → Acyl carrier protein + H+ + Hexadecanoate (n-C16:0)  (chloroplast)

31. Acetyl-CoA-carboxylase, EC 6.4.1.2
   Acetyl-CoA + ATP + Bicarbonate → ADP + H+ + Malonyl CoA + Phosphate  (chloroplast)
   Genes: (PKNH_0611300 or PKNH_1211400) and PKNH_0611300

Subsystem: Fatty acid biosynthesis